Pathway figure: Antiviral innate immunity, interactions with viral suppressors and bacterial PTI (1)
Paper: Geminiviral Triggers and Suppressors of Plant Antiviral Immunity. Ruan M. Teixeira, et al. Microorganisms. 2021 Apr;9(4):775. PMC8067988, F3
Candidate Homo sapiens genes, from OCR of the figure and alias matching: C2

Caption: Antiviral innate immunity, interactions with viral suppressors and bacterial PTI (1). Under normal, resting conditions, NSP-interacting kinase 1 (NIK1) is bound to the flagellin receptor FLS2 (Flagellin-sensitive 2) and coreceptor BAK1 (Brassinosteroid insensitive 1-associated receptor kinase 1) to prevent autoimmunity. (2) Upon bacterial infection, the bacterial PAMP (pathogen-associated molecular pattern) flg22 is sensed by FLS2, inducing its oligomerization with BAK1, which results in phosphorylation-mediated activation of the immune complex to initiate PAMP-triggered immunity (PTI), activating the mitogen-activated protein kinase (MAPK) cascade and inducing defense genes. (3) Activated BAK1 also phosphorylates NIK1 at Thr-474, which in turn inhibits further PTI (4) and activates the NIK1-mediated antiviral signaling pathway, mediating ribosomal protein 10 (RPL10) phosphorylation. (5) Phosphorylated RPL10 is translocated to the nucleus, where it interacts with L10-interacting Myb domain-containing protein (LIMYB) to repress protein ribosomal (RB) genes and translational factors, suppressing global translation. (6) In infected cells, the geminivirus particles are disassembled in the cytoplasm and the CP-viral ssDNA complex is directed to the nucleus where (7) the viral ssDNA is converted into dsDNA for replication and transcription of the viral genome. (8) Begomoviruses-derived nucleic acids also function as viral PAMPs inducing NIK1 dimerization with itself or an unidentified viral PAMP recognition receptor (PRR) to transduce the antiviral signal that culminates in translational suppression. Then, viral mRNA is not efficiently translated impairing infection. (9) The begomovirus nuclear shuttling protein (NSP) counters the activation of this defense pathway by binding to the NIK1 kinase domain and, hence, prevents phosphorylation and transduction of the antiviral signal that otherwise would impair infection. (10) In resistant genotypes, NSP may also function as an avirulence (AVR) factor to activate effector-triggered immunity (ETI) via resistance (R) protein recognition, inducing hypersensitive response (HR) and cell death. (11) The PTI and ETI products (ROS, SA, JA, NO, H2O2) can induce defense genes and systemic acquired resistance (SAR). Geminivirus suppressors of innate immunity include (12) C4 that inhibits PTI by interacting and inhibiting FLS2 and along with Rep inhibits SA- and ROS-dependent signaling; C4 and C2 inhibit HR and cell death. (13) Furthermore, the betasatellite βC1 inhibits the MAP kinase cascade. The question marks indicate either events not well clarified or unknown. See for the designations of the viral proteins. The figure was created with BioRender.com.
